Pathway figure: Glycogen synthase kinase-3: A putative target to combat severe acute respiratory syndrome coronavirus 2 (SARS-CoV-2) pandemic
Paper: Glycogen synthase kinase-3: A putative target to combat severe acute respiratory syndrome coronavirus 2 (SARS-CoV-2) pandemic. Anil Kumar Rana, et al. Cytokine Growth Factor Rev. 2021 Apr;58:92-101. PMC7446622, F3
Possible Homo sapiens genes, matched automatically to the figure's text: TF, TLR4, VWF

Caption: Mechanism of hypercoagulation in COVID-19 patients following SARS-CoV-2 infection.During systemic inflammation, circulating pro-inflammatory cytokines can activate and triggers the expression of tissue factor (TF) on the circulating monocytes and endothelial cells. Exposed TF form complex with circulating factor VII (TF-VII complex) and initiate the coagulation pathways by triggering the downstream process. TF-VII complex also activates the platelets via the PAR signalling pathway and helps in binding on the endothelial cells via von Willebrand factor-aIIb/b3receptors interaction, resulting in platelets aggregation. Neutrophils also bind with the activated endothelial and release the neutrophil extracellular trap, which activates the coagulation cascade, binds with the platelets, and further enhances the coagulation pathway. Activated endothelial cells also synthesize and express monocyte chemoattractant and cell adhesion molecules. Activated monocyte recruited on the endothelial, release pro-inflammatory cytokines and monocyte–derived microvesicles, which further provoke the coagulation process.DAMPs: Death- associated molecular pattern; PAMPs: Pathogen-associated molecular pattern; TLR4: Toll like receptor 4; Nf-κB: Nuclear Factor kappa-light-chain-enhancer of activated B cells; IL-6: Interleukin 6; PAR: Protease-activated receptor; PSGL: P-Selectin glycoprotein ligand-1; ADP: Adenosine diphosphate; TF: Tissue factor; vWF: von Willebrand factor; aIIb/b3: Glycoprotein IIb/IIIa.
